Organism: Homo sapiens
Source: PhosphoSitePlus regulatory sites

Modified sites with a known effect (1):
- S247 phosphorylation: VKRPGDLsVRCTLLL | function: molecular association, regulation; intracellular localization | process: chromatin organization, altered; transcription, induced | protein binding: USF1 (induced) | PMID 23219531

Protein: SMARCD3 (SWI/SNF related BAF chromatin remodeling complex subunit D3)
Protein type: Nuclear receptor co-regulator; Transcription, coactivator/corepressor
UniProt: Q6STE5
